Regulon: SO4705 regulon
Organism: Shewanella sp MR-7
Source: RegPrecise 3
Regulator type: Transcription factor
Regulation mode: repressor
Size: 2 genes in 2 operons
Method: comparative genomics reconstruction; positions are relative to the first gene's start codon
Regulator family: XRE
Regulator locus tag: Shewmr7_3944
Regulog: SO4705 - Shewanellaceae

Regulated operons:
- SO4705. Site: TTGTAGTCTAGTCTTTTTTTGACTACAA at -65 (score 7.3). Genes: SO4705 (Shewmr7_3944): transcriptional regulator, XRE family.
- SO4706. Site: TTGTAGTCAAAAAAAGACTAGACTACAA at -171 (score 7.3). Genes: SO4706 (Shewmr7_3945): Malate synthase-related protein.
